MIR548I4 (Homo sapiens): relations recorded in Comparative Toxicogenomics Database

MIR548I4 is affected by benzo[a]pyrene [PMID 27901495].